PhhR regulon
Pseudomonas stutzeri A1501, RegPrecise 3

Biological process: Aromatic amino acid metabolism
Effector: Tyrosine; Phenylalanine
Regulator family: TyrR
Regulator locus tag: PST_3561
Regulog: PhhR - Pseudomonadaceae
Regulator type: Transcription factor
Regulation mode: activator (repressor)
Size: 9 genes in 3 operons
Method: comparative genomics reconstruction; positions are relative to the first gene's start codon

Regulated operons:
- hpd-hmgA-hmgC-hmgB-COG0733. Sites: CTGTCAGCTTTTCGTTACGC at -203 (score 4.8); CTGTAAGGAAAACCTGACAG at -143 (score 5.2). Genes: hpd (PST_0869): 4-hydroxyphenylpyruvate dioxygenase (EC 1.13.11.27); hmgA (PST_0870): Homogentisate 1,2-dioxygenase (EC 1.13.11.5); hmgC (PST_0871): Fumarylacetoacetase (EC 3.7.1.2); hmgB (PST_0872): Maleylacetoacetate isomerase (EC 5.2.1.2); COG0733 (PST_0873): Predicted 4-Hydroxyphenylpyruvate transporter, SNF family.
- phhR. Sites: CTGTAAGAAATACATGACAG at -136 (score 4.9); CTGTCAAATAATCTTGACGA at -74 (score 5.4). Genes: phhR (PST_3561): Phenylalanine degradation transcriptional activator, TyrR family.
- phhA-phhB-phhC. Sites: TCGTCAAGATTATTTGACAG at -191 (score 5.4); CTGTCATGTATTTCTTACAG at -129 (score 4.9). Genes: phhA (PST_3562): Phenylalanine-4-hydroxylase (EC 1.14.16.1); phhB (PST_3563): Pterin-4-alpha-carbinolamine dehydratase (EC 4.2.1.96); phhC (PST_3564): Aromatic-amino-acid aminotransferase (EC 2.6.1.57).
